A biosynthetic gene cluster
Organism: Streptomyces varsoviensis (NCBI taxon 67373)
Biosynthetic class: PKS, Type I
Locus: NZ_JOBF01000033.1, positions 93200-164000
Annotation: completeness complete, quality questionable.

Genes, in cluster order
IF55_RS40995 (1092 aa, + strand): beta-ketoacyl synthase N-terminal-like domain-containing protein. predicted role: biosynthetic; domain order PKS_AT - PKS_PP - PKS_KS(Modular-KS)
hbaAI (IF55_RS32365, WP_157857240.1; 3891 aa, + strand): hypothetical protein. role: scaffold biosynthesis; domain order PKS_AT - PKS_KR - ACP - PKS_KS(Modular-KS) - PKS_AT - PKS_KR - PKS_PP - PKS_KS(Modular-KS) - PKS_AT - PKS_PP
hbaAII (IF55_RS32370, WP_048832936.1; 5105 aa, + strand): polyketide synthase. role: scaffold biosynthesis; domain order PKS_Docking_Nterm - PKS_KS(Modular-KS) - PKS_AT - PKS_KR - PKS_PP - PKS_KS(Modular-KS) - PKS_AT - PKS_KR - PKS_PP - PKS_KS(Modular-KS) - PKS_AT - PKS_DH - PKS_KR - PKS_PP - PKS_Docking_Cterm
hbaAIII (IF55_RS32375; 3934 aa, + strand): beta-ketoacyl synthase. role: scaffold biosynthesis; domain order PKS_Docking_Nterm - PKS_KS(Modular-KS) - PKS_AT - PKS_DH - PKS_KR - ACP - PKS_KS(Modular-KS) - PKS_AT - PKS_DH - PKS_ER - PKS_KR - ACP - PKS_Docking_Cterm
hbaAIV (IF55_RS41000, WP_245661582.1; 3478 aa, + strand): polyketide synthase. role: scaffold biosynthesis; domain order PKS_Docking_Nterm - PKS_KS(Modular-KS) - PKS_AT - PKS_KR - ACP - PKS_KS(Modular-KS) - PKS_AT - PKS_DH - PKS_KR - PKS_PP - PKS_Docking_Cterm
IF55_RS36525 (2022 aa, + strand): polyketide synthase. predicted role: biosynthetic; incomplete; partial in the middle of a contig; missing stop; Derived by automated computational analysis using gene prediction method: Protein Homology.; domain order PKS_Docking_Nterm - PKS_KS(Modular-KS) - PKS_AT - PKS_KR - ACP - PKS_KS(Modular-KS)
hbaAV (IF55_RS32385, WP_063764078.1; 2149 aa, + strand): polyketide synthase. role: scaffold biosynthesis; domain order PKS_KS(Modular-KS) - PKS_AT - PKS_DH - PKS_KR - ACP - Thioesterase
hbaB (IF55_RS32390, WP_048832937.1; 294 aa, + strand): 3-hydroxyacyl-CoA dehydrogenase. role: precursor biosynthesis
hbaC (IF55_RS32395, WP_048832938.1; 100 aa, + strand): methoxymalonate biosynthesis protein. role: precursor biosynthesis; domain order PP-binding
hbaD (IF55_RS32400, WP_078645621.1; 411 aa, + strand): acyl-CoA dehydrogenase. role: precursor biosynthesis; domains Acyl-CoA_dh_N, Acyl-CoA_dh_M, Acyl-CoA_dh_1
hbaE (IF55_RS32405, WP_048832952.1; 374 aa, + strand): FkbH. role: precursor biosynthesis; domain order FkbH
hbaF (IF55_RS32410, WP_030890472.1; 220 aa, - strand): SAM-dependent methyltransferase. role: precursor biosynthesis; domains Methyltransf_3; EC 2.1.1.-
hbaG (IF55_RS32415, WP_030890475.1; 637 aa, - strand): AfsR family transcriptional regulator. role: regulation
hbaH (IF55_RS32420, WP_030890478.1; 249 aa, + strand): oleoyl-ACP hydrolase. role: activation / processing; domain order Thioesterase
IF55_RS37870 (WP_245661583.1; 136 aa, + strand): LuxR C-terminal-related transcriptional regulator
hbaI (IF55_RS32425; 72 aa, + strand): transcriptional regulator. Derived by automated computational analysis using gene prediction method: Protein Homology.
hbaJ (IF55_RS32430, WP_030890486.1; 319 aa, + strand): malonyl transferase. predicted role: biosynthetic, additional; domain order PKS_AT
hbaK (IF55_RS32435, WP_048832939.1; 366 aa, + strand): arylcarboxylate reductase. predicted role: biosynthetic, additional; domain order AMP-binding

References: PMID 27234886, PMID 20808316

This cluster makes JBIR-100 (MIBiG BGC0001348).

Compounds
JBIR-100: C38H58O10, 674.4030 Da; SMILES CC1C/C(=C/C=C\CC(OC(=O)/C(=C\C(=C\C(C1O)C)\C)/C)C(C)C(C(C)C2(CC(C(C(O2)C(C)C)C)OC(=O)/C=C/C(=O)O)O)O)/C; bioactivity: antibacterial, antifungal, cytotoxic, inhibitor; structure evidence: NMR; Mass spectrometry; database ids pubchem:102518265